Subunit: CDK11B
Organism: Homo sapiens

Complexes listed under this subunit:
- CDK11B x6 [PDB; PDB:7ukz]
- CyclinD3/CDK11B: CDK11B, CCND3 [SIGNOR]
- Cyclin L2-CDK11B(p110) complex: CDK11B, CCNL2 [ComplexPortal; PMID 14755292]
- Cyclin L1-CDK11B(p110) complex: CDK11B, CCNL1 [ComplexPortal; PMID 14755292]